Flecainide Antiarrhythmic Action Pathway (SMP0124667)

Organism: Homo sapiens
Category: Metabolite Pathway / Drug Action

Summary
Flecainide is an oral drug used as a Type 1C antiarrhythmic drug. It is used to treat conditions including sustained ventricular tachycardia, ventricular pre-excitation and cardiac dysrhythmias. Flecainide acts in neurons where it inhibits voltage gated sodium channels in the pre synaptic neurons. In neurons, voltage gated sodium channels allow sodium to come into the neuron triggering the depolarization phase. the potassium channels are responsible for the repolarization phase to bring the neuron back to resting potential. The action potentials created travel down the axon of the neuron and at the nerve terminal, calcium channels open, allowing calcium to enter the cell. Calcium entry causes synaptic vesicles containing neurotransmitters like glutamate to fuse with the membrane and expel the neurotransmitter into the synapse. Glutamate binds to AMPA and NMDA receptor on the post synaptic neurons where they cause excitation of the neuron. By blocking the voltage gated sodium channels, flecainide prevents the depolarization phase, inhibiting action potential generation and the release of excitatory neurotransmitter like glutamate. Pre and post synaptic neuronal firing are therefore reduced. Flecainide works as a “use-dependent” block. This means that it preferentially binds to channels that are being opened. In neurons that are repetitively firing, their sodium channels are being opened more often, and as a result, carbamazepine is able to produce a greater block in these neurons. It also possesses some anticholinergic and local anesthetic properties. Side effects of flecainide include nausea, vomiting, headaches, feeling dizzy, or feeling hot and flushed.

Proteins
Glutamate receptor 1 (GRIA1, P42261); Glutamate receptor 2 (GRIA2, P42262); Glutamate [NMDA] receptor subunit epsilon-1 (GRIN2A, Q12879); Glutamate [NMDA] receptor subunit zeta-1 (GRIN1, Q05586); Glutamate [NMDA] receptor subunit epsilon-3 (GRIN2C, Q14957); Glutamate [NMDA] receptor subunit epsilon-2 (GRIN2B, Q13224); Glutamate [NMDA] receptor subunit epsilon-4 (GRIN2D, O15399); Glutamate [NMDA] receptor subunit 3A (GRIN3A, Q8TCU5); Glutamate [NMDA] receptor subunit 3B (GRIN3B, O60391); Sodium channel protein type 10 subunit alpha (SCN10A, Q9Y5Y9); Sodium channel subunit beta-1 (SCN1B, Q07699); Potassium voltage-gated channel subfamily D member 2 (KCND2, Q9NZV8); Kv channel-interacting protein 2 (KCNIP2, Q9NS61); Voltage-dependent P/Q-type calcium channel subunit alpha-1A (CACNA1A, O00555); Voltage-dependent L-type calcium channel subunit beta-1 (CACNB1, Q02641); Voltage-dependent calcium channel subunit alpha-2/delta-2 (CACNA2D2, Q9NY47); Voltage-dependent T-type calcium channel subunit alpha-1H (CACNA1H, O95180); Voltage-dependent T-type calcium channel subunit alpha-1G (CACNA1G, O43497)

Compounds and other labels in the diagram
Calcium; Flecainide; Potassium; Sodium

References
PMID 32044037, PMID 31493514, PMID 31194431, PMID 9843794, PMID 10470851, PMID 10551270, PMID 11287421, PMID 10676964, PMID 11263977, PMID 9839820, PMID 16641997, PMID 21248752, PMID 7851891, PMID 19710327